Regulator: Oxytocin
Type: protein
Organism: Homo sapiens
Identifier: P01178-PRO_0000020495
Protein name: Oxytocin-neurophysin 1 proprotein

Targets:
Oxytocin up-regulates GABA-A (protein family) (indirect). PMID 33536967
Oxytocin up-regulates GABA-A (a1-b1-g2) receptor (complex) (indirect). PMID 33536967
Oxytocin up-regulates GABA-A (a2-b1-g2) receptor (complex) (indirect). PMID 33536967
Oxytocin up-regulates GABA-A (a3-b1-g2) receptor (complex) (indirect). PMID 33536967
Oxytocin up-regulates GABA-A (a4-b1-g2) receptor (complex) (indirect). PMID 33536967
Oxytocin up-regulates GABA-A (a4-b2-d) receptor (complex) (indirect). PMID 33536967
Oxytocin up-regulates GABA-A (a4-b3-d) receptor (complex) (indirect). PMID 33536967
Oxytocin up-regulates GABA-A (a5-b1-g2) receptor (complex) (indirect). PMID 33536967
Oxytocin up-regulates GABA-A (a6-b1-g2) receptor (complex) (indirect). PMID 33536967
Oxytocin up-regulates GABA-A (a6-b2-d) receptor (complex) (indirect). PMID 33536967
Oxytocin up-regulates GABA-A (a6-b3-d) receptor (complex) (indirect). PMID 33536967
Oxytocin up-regulates OXTR by binding. PMID 1313946
Oxytocin up-regulates the activity of OXTR by binding. PMID 11274341